# colicin-I/pyocin-S5 immunity protein
KEGG ortholog K29176
Symbol: imm
